MNXR206122: reaction in the MetaNetX namespace

Reaction: 5 NADH + Neoprontosil + 5 H(+) + 2 NH4(+) = 3 sulfanilamide + 5 NAD(+) + 4 H2O
Mass and charge balanced.
Compounds:
- NADH (MNXM10; chebi:57945), C21H27N7O14P2, charge -2, SMILES NC(=O)C1=CN([C@@H]2O[C@H](COP(=O)([O-])OP(=O)([O-])OC[C@H]3O[C@@H](N4C=NC5=C4N=CN=C5N)[C@H](O)[C@@H]3O)[C@@H](O)[C@H]2O)C=CC1
- Neoprontosil (MNXM1560686; vmhM:neopront), C18H14N4O10S3, charge -2, SMILES CC([O-])=NC1=C(S(=O)(=O)[O-])C=C2C=C(S(=O)(=O)O)/C(=N\NC3=CC=C(S(N)(=O)=O)C=C3)C(=O)C2=C1
- H(+) (MNXM1; mnx:PROTON), H, charge 1, SMILES [H+]
- NH4(+) (MNXM729302; chebi:28938), H4N, charge 1, SMILES [H][N+]([H])([H])[H]
- sulfanilamide (MNXM725453; chebi:45373), C6H8N2O2S, charge 0, SMILES NC1=CC=C(S(N)(=O)=O)C=C1
- NAD(+) (MNXM8; chebi:57540), C21H26N7O14P2, charge -1, SMILES NC(=O)C1=CC=C[N+]([C@@H]2O[C@H](COP(=O)([O-])OP(=O)([O-])OC[C@H]3O[C@@H](N4C=NC5=C4N=CN=C5N)[C@H](O)[C@@H]3O)[C@@H](O)[C@H]2O)=C1
- H2O (WATER; mnx:WATER), H2O, charge 0, SMILES [H]O[H]

The same reaction in each source database:
- VMH NEOPRONT_AR_NAD: 5 h + 5 Nicotinamide adenine dinucleotide - reduced + 2 Ammonium + Neoprontosil => 4 Water + 5 Nicotinamide adenine dinucleotide + 3 Sulfanilamide
